# Map1b (microtubule-associated protein 1B)

Organism: Mus musculus
Source: PhosphoSitePlus regulatory sites

Modified sites with a known effect (3):
- S1260 phosphorylation: SLSPSPPsPIEKTPL | process: cytoskeletal reorganization; cell growth, altered | PMID 15731007; 38388748
- T1265 phosphorylation: PPSPIEKtPLGERSV | process: cytoskeletal reorganization; cell growth, altered | PMID 15731007; 38388748
- S1391 phosphorylation: SPVEKVLsPLRSPPL | process: cell growth, altered | PMID 38388748

Protein type: Cytoskeletal; Motility/polarity/chemotaxis
UniProt: P14873
